3-(methylthio)propionyl---CoA ligase
KEGG ortholog K20034
Symbol: dmdB
EC: 6.2.1.44

Reactions catalysed
  ATP + 3-(Methylthio)propanoate + CoA <=> AMP + Diphosphate + 3-(Methylthio)propanoyl-CoA (R10820)

Pathways
  Sulfur metabolism (map00920)
  Metabolic pathways (map01100)
  Microbial metabolism in diverse environments (map01120)

Modules
  Dimethylsulfoniopropionate (DMSP) degradation, demethylation pathway, DMSP => methanethiol (M00990)

Functional classification
  Enzymes > 6. Ligases > 6.2  Forming carbon-sulfur bonds > 6.2.1  Acid-thiol ligases > 6.2.1.44  3-(methylthio)propionyl---CoA ligase

Genes in model organisms
  Pseudomonas aeruginosa PAO1: PA4198

Cross-references
  RN: R10820
  COG: COG0318

References
  Reisch CR et al. Novel pathway for assimilation of dimethylsulphoniopropionate widespread in marine bacteria. Nature 473:208-11 (2011) doi:10.1038/nature10078
